PPP3CC: innate immunity interactions
Curated in InnateDB. Organism: Homo sapiens.

AMPH interacts with PPP3CC (physical association). two hybrid, PMID 25416956